Text mining of the figure suggests these Homo sapiens genes: PLG, SP1, ARNT, AHR, MMP1, LTBP1

Caption: Depicted are some of the processes known to take place between the AhR pathway; NFκB, Estrogen Receptor (ER), Retinoic Acid Receptor (RAR) and Transforming Growth Factor β (TGFβ) pathways.
Paper: The aryl hydrocarbon receptor (AhR) pathway as a regulatory pathway for cell adhesion and matrix metabolism. Tiffany Kung, et al. Biochem Pharmacol. ;77(4):536-546. PMC2699768, Figure 3
Pathway figure: Aryl hydrocarbon receptor (AhR) pathway as a regulatory pathway for cell adhesion and matrix metabolism
